Pathway figure: Reporter gene constructs recapitulate GABA antibody staining in the nervous system of the C
Paper: A cellular and regulatory map of the GABAergic nervous system of C. elegans. Marie Gendrel, et al. eLife. 2016;5:e17686. PMC5065314, Figure 2
Automatic matches of the figure's words to Caenorhabditis elegans gene names (unchecked): unc-25, unc-47, gta-1, snf-11, unc-46

Caption: (A) GABA synthesis, secretion, uptake and degradation pathway. (B) unc-25 reporter transgene schematics and the unc-25 locus with the knock-in allele ot867[unc-25::SL2::gfp] which is targeted to the nucleus to facilitate the detection and the identification of expressing cells. (C) Fosmid-based reporter transgenes for unc-46, unc-47, snf-11 and gta-1. Note that the reporters are targeted to the nucleus to facilitate the identification of expressing cells. (D) Reporter expression. Images are color-inverted. The last panel shows a summary of all reporter expressing neurons. Font color indicates the known neurotransmitter used by the neuron, the colored circle which gene is expressed in the neuron and the grey shade if the neuron is GABA stained. (Scale bar = 10 μm) (E) Summary of all GABA-positive cells in the head of the worm (left view). Color coding same as in . Pharyngeal neurons are not shown. In the remainder of the body of the hermaphrodite, only the D-type motor neurons (some shown here) and the DVB tail neuron are GABA-positive. Dashed circle indicates neurons that present only on the right side of the animals, but shown here on the left side.DOI: http://dx.doi.org/10.7554/eLife.17686.004
